Reactions and enzymes of one metabolic pathway
1. erythro-4-hydroxy-L-glutamate + 2-oxoglutarate = (4R)-4-hydroxy-2-oxoglutarate + L-glutamate
   enzyme: aspartate transaminase (EC 2.6.1.1) [Homo sapiens GOT1L1, GOT1, GOT2; Mus musculus Got1l1, Got1, Got2; Saccharomyces cerevisiae S288C AAT2, AAT1; Escherichia coli K-12 aspC; Arabidopsis thaliana ASP1, ASP2, ASP3, ASP4, ASP5, PAT; Bacillus subtilis subsp. subtilis str. 168 aspB, yhdR]; 4-hydroxyglutamate transaminase (EC 2.6.1.23)
   note: natural substrates
   ids: KEGG R05052; MetaCyc 4-HYDROXYGLUTAMATE-AMINOTRANSFERASE-RXN; BRENDA BR47675
2. L-1-Pyrroline-3-hydroxy-5-carboxylate + H2O <=> L-4-Hydroxyglutamate semialdehyde
   enzyme: no enzyme assigned
   note: natural substrates
   ids: KEGG R04443; MetaCyc RXN-14471
3. L-erythro-4-Hydroxyglutamate + NADH + H+ <=> L-4-Hydroxyglutamate semialdehyde + NAD+ + H2O
   enzyme:  (EC 1.2.1); L-glutamate gamma-semialdehyde dehydrogenase (EC 1.2.1.88) [Homo sapiens ALDH4A1; Mus musculus Aldh4a1; Saccharomyces cerevisiae S288C PUT2; Escherichia coli K-12 putA; Arabidopsis thaliana ALDH12A1; Bacillus subtilis subsp. subtilis str. 168 putC, rocA]
   note: natural substrates
   ids: KEGG R05051; MetaCyc RXN-14472
4. trans-4-hydroxy-L-proline + electron-transfer quinone = (3R,5S)-3-hydroxy-1-pyrroline-5-carboxylate + H+ + electron-transfer quinol
   enzyme: hydroxyproline dehydrogenase (EC 1.5.5.3) [Homo sapiens PRODH2; Mus musculus Prodh2]
   note: natural substrates
   ids: MetaCyc RXN66-545
5. (4R)-4-hydroxy-2-oxoglutarate = pyruvate + glyoxylate
   enzyme: 4-Hydroxy-2-oxoglutarate aldolase (EC 4.1.3.16) [Homo sapiens HOGA1; Mus musculus Hoga1]; (4S)-4-hydroxy-2-oxoglutarate aldolase (EC 4.1.3.42) [Escherichia coli K-12 eda]
   note: natural substrates
   ids: KEGG R00471; MetaCyc 4OH2OXOGLUTARALDOL-RXN; SABIO-RK 904; BRENDA BS422190
Gene names in square brackets are Swiss-Prot proteins with that EC number.

Pathway: trans-4-hydroxy-L-proline degradation I (MetaCyc pathway; reactions matched in BKMS-react)